Organism: Rattus norvegicus
Source: PhosphoSitePlus regulatory sites

Modified sites with a known effect (1):
- S16 phosphorylation: GVLSRKLsDFGQETS | function: protein conformation | PMID 12142458; 23537590

Protein: Pah (phenylalanine hydroxylase)
Protein type: Amino Acid Metabolism - phenylalanine, tyrosine and tryptophan biosynthesis; EC 1.14.16.1; Oxidoreductase
UniProt: P04176
